Organism: Brucella canis (strain ATCC 23365 / NCTC 10854 / RM-666)

Member: Phosphate acyltransferase, gene plsX (BCAN_A0788), UniProt A9MAF5, EC 2.3.1.274
  a fatty acyl-[ACP] + phosphate = an acyl phosphate + holo-[ACP] [RHEA:42292]
  Location: Cytoplasm
  Evidence for the pathway: by sequence model
Member: Glycerol-3-phosphate acyltransferase, gene plsY (BCAN_B0602), UniProt A9MBP1, EC 2.3.1.275
  an acyl phosphate + sn-glycerol 3-phosphate = a 1-acyl-sn-glycero-3-phosphate + phosphate [RHEA:34075]
  Location: Cell inner membrane; Multi-pass membrane protein
  Evidence for the pathway: by sequence model

Pathway: phospholipid metabolism (lipid metabolism) in Brucella canis (strain ATCC 23365 / NCTC 10854 / RM-666).
